Text mining of the figure suggests these Homo sapiens genes: ZW10, SPC25, CENPO, BUB1, BUB1B, SEC13, CENPH, CENPE, KIF20A, CENPI, CENPN, AURKC, NSUN2, ANKZF1, NCAPG, NCAPD2

Caption: Functional interaction sub-network constructed by using module 2 genes. Gene products involved in the Aurora B signaling pathway have been encapsulated in the light brown shaded area, while gene products involved as components of the kinetochore in mitosis in the light grey shaded area. Edges between genes indicate functional interactions (FIs). FIs extracted from pathways are shown as solid lines (for example, AURKB→NCAPD2), while predicted ones are shown as dashed lines (for example, AURKB---ANKZF1). Extracted FIs involved in activation, expression regulation, or catalysis are labeled with arrows. Seven genes highlighted in yellow form a smaller network module that is also significantly related to breast cancer patient survival across five patient data sets.
Paper: A network module-based method for identifying cancer prognostic signatures. Guanming Wu, et al. Genome Biol. 2012;13(12):R112-R112. PMC3580410, F4
Pathway figure: Functional interaction sub-network constructed by using module 2 genes
